Organism: Homo sapiens

Components:
PCGF2 (Polycomb group RING finger protein 2, UniProt P35227)
RING1 (E3 ubiquitin-protein ligase RING1, UniProt Q06587)
CBX2 (Chromobox protein homolog 2, UniProt Q14781)
PHC2 (Polyhomeotic-like protein 2, UniProt Q8IXK0)

EC: 2.3.2.27
Evidence: biological system reconstruction evidence based on inference from background scientific knowledge used in manual assertion (ECO:0005547)
References: PMID 22325352, PMID 28087428, PMID 34009336, PMID 34680880

Complex: Polycomb repressive complex 1, RING1-PCGF2-CBX2-PHC2 variant
Complex Portal accession: CPX-2609
Also called: Canonical PRC1 complex; cPRC1.2 complex; RING1A-PCGF2-CBX2-PHC2 complex

E3 ubiquitin-protein ligase that acts as a transcriptional repressor by mediating the monoubiquitination of Lys-119 of histone H2A, compacting chromatin, stalling RNA polymerase II and transcriptionally silencing genes critical for development. CBX2 stably binds to mitotic chromosomes, recruiting the canonical PRC1 components and this may be involved in chromosomal segregation and instability. CBX2 may recognize H3K27me3 in the chromatin but this may not be the main driver of its interaction with chromatin.

Properties: The RING1 and PCGF component associate through extensive contacts between partially hydrophilic surfaces of their RING fingers, forming a heterodimeric RING ubiquitin ligase. The Ub-like motif in RING1 binds the CBX protein. Ub-like motifs of PCGF2/4 proteins bind PHC family members. PRC1 aggregates may form in a cooperativity-driven, hierarchical manner, for example through heterodimerization of RING1-RING2. MBT domain (IPR004092) proteins are often found associated with these complexes.

Gene Ontology: chromatin (GO:0000785); heterochromatin formation (GO:0031507); PRC1 complex (GO:0035102); negative regulation of DNA-templated transcription (GO:0045892); histone ubiquitin ligase activity (H2A-K119 specific) (GO:0140862)